Amides
organism not stated, Comparative Toxicogenomics Database, MeSH D000577

Amides results in decreased activity of protein:
- NOS2 (PMID 11790403)
